Enteric neural crest cell division and migration enabled by ret Drer
Organism: Danio rerio
Type: Gene Ontology causal activity model

Activities:
1. activity of ret [mutant phenotype: PMID 36300492]
   is causally upstream of or within enteric nervous system development [mutant phenotype: PMID 36300492]

Gene products: ret